Organism: Arabidopsis thaliana
Source: AraCyc 15.0

Steps:
1. (3S)-2,3-epoxy-2,3-dihydrosqualene => lanosterol (EC 5.4.99.7)
   enzyme: lanosterol synthase, encoded by LUP1 (AT1G78970.2), AT3G45130.2; evidence: computational
   enzyme: lanosterol synthase, encoded by AT3G45130.1; evidence: experimental, PMID 16445886

Genes (2): LUP1, LAS1

The pathway described above is: lanosterol biosynthesis

Identifier: PWY-6132
Pathway class: Sterol Biosynthesis
Linked pathways: (3S)-2,3-epoxy-2,3-dihydrosqualene -> epoxysqualene biosynthesis
Evidence: experimental
References: PMID 16445886

Summary:
Sterols are ubiquitous components of eukaryotes that play a key role in controlling fluidity and flexibility of their cell membranes. lanosterol is a tetracyclic triterpenoid, which is the compound from which all sterols are derived.

Lanosterol is found in vertebrates and fungi, where it is an intermediate in the synthesis of cholesterol and ergosterol, respectively. In addition, lanosterol has been found in several prokaryotes, including the Myxococcales species Stigmatella aurantiaca [PMID 12519197] and Nannocystis exedens, Gemmata obscuriglobus [PMID 14660793], and Methylosphaera hansonii [PMID 10802170].

The enzyme that catalyzes the conversion of (3S)-2,3-epoxy-2,3-dihydrosqualene to lanosterol is lanosterol synthase, also known as 2,3-oxidosqualene-lanosterol cyclase. The polycyclization cascade of (3S)-2,3-epoxy-2,3-dihydrosqualene is one of the most complicated biochemical reactions catalyzed by a single protein. It leads to the formation of new carbon-carbon bonds with accurate regio- and stereochemical specificities [PMID 12120044, 16351060].

A prokaryotic enzyme has recently been cloned from Methylococcus capsulatus and expressed in Escherichia coli, confirming activity [PMID 17928701]. The enzymatic reaction proceeded in a regio- and stereospecific fashion identical to those from eukaryotic species, implying that the bacterial gene may have been acquired from ancient eukaryotes (along with the gene encoding MONOMER-14485) through lateral gene transfer [PMID 17928701].
